Relations of Homo sapiens DAB1 in Comparative Toxicogenomics Database, through Pathway Commons
This database curates links between chemicals and genes. Its gene-to-gene pairs are inferred by rule, often only because both genes are linked to the same chemical, so the cited papers may not show a direct effect.

DAB1 has its expression controlled by NOG [PMID 27188386].
DAB1 is affected by 17beta-estradiol [PMID 22574217]; 2,3,7,8-tetrachlorodibenzodioxine [PMID 26159488]; 4,4'-sulfonyldiphenol [PMID 31601247]; CGP 52608 [PMID 28238834]; Mercury [PMID 16823088]; O-methyleugenol [PMID 32234424]; Resveratrol [PMID 23557933]; aflatoxin B1 [PMID 27153756, 30157460]; all-trans-retinoic acid [PMID 21934132]; benzo[a]pyrene [PMID 23735875, 27901495, 30157460, 32234424]; benzo[e]pyrene [PMID 30157460]; bisphenol A [PMID 31601247]; dorsomorphin [PMID 27188386]; endosulfan [PMID 26159488]; fonofos [PMID 22847954]; fulvestrant [PMID 31601247]; mercury dibromide [PMID 26272509, 27188386]; methapyrilene [PMID 30157460]; nickel sulfate [PMID 16780908]; p-chloromercuribenzoic acid [PMID 26272509, 27188386]; panobinostat [PMID 26272509, 27188386]; paracetamol [PMID 29067470]; parathion [PMID 22847954]; pentanal [PMID 26079696]; perfluorononanoic acid [PMID 32588087].
DAB1 is affected by perfluorooctane-1-sulfonic acid [PMID 32588087]; phenylmercury acetate [PMID 26272509, 27188386]; sodium arsenite [PMID 25493608, 36209798]; sunitinib [PMID 31533062]; terbufos [PMID 22847954]; trichostatin A [PMID 24935251, 26272509, 27188386]; triclosan [PMID 30510588]; valproic acid [PMID 24383497, 24935251].
DAB1 is in a complex with RORA.